EC 3.5.1.24: choloylglycine hydrolase (BRENDA) (part 3 of 7)
Reaction: glycocholate + H2O = cholate + glycine

Substrates and products (continued):
- glycodeoxycholic acid + H2O -> deoxycholate + glycine; Lactiplantibacillus plantarum, Lactiplantibacillus plantarum BBE7, Ligilactobacillus salivarius, Ligilactobacillus salivarius LMG14476, Bifidobacterium longum, Bifidobacterium bifidum, Bifidobacterium breve, Bifidobacterium pseudocatenulatum, Bifidobacterium pseudolongum, Bifidobacterium adolescentis, Bifidobacterium animalis, Bifidobacterium pseudocatenulatum DSM 20224, Bifidobacterium bifidum DSM 20456, Bifidobacterium animalis NRRL B-41406, Bifidobacterium animalis NRRL B-41405, Bifidobacterium pseudocatenulatum DSM 20439, Bifidobacterium longum NRRL B-41409, Bifidobacterium longum NRRL B-41407, Bifidobacterium longum ATCC 15697, Bifidobacterium breve DSM 20091, Bifidobacterium breve NRRL B-41408, Bifidobacterium pseudolongum DSM 20095, Bifidobacterium adolescentis DSM 20087 [Dong 2013, Bi 2013, Jarocki 2014]
- glycodeoxycholic acid + H2O -> deoxycholate + glycine (best substrate); Lactiplantibacillus plantarum, Lactiplantibacillus plantarum GD2, Lactobacillus gasseri, Lactobacillus gasseri ATCC 33323 [Oeztuerk 2018, Ba 2018]
- glycodeoxycholic acid + H2O -> deoxycholate + glycine (low activity); Lactobacillus johnsonii, Lactobacillus johnsonii La1 [Allain 2018a]
- glycohyodeoxycholate + H2O -> glycine + hyodeoxycholate; Stenotrophomonas maltophilia, Stenotrophomonas maltophilia CBS 897.97 [Pedrini 2006]
- glycoursodeoxycholate + H2O -> glycine + ursodeoxycholate; Stenotrophomonas maltophilia, Stenotrophomonas maltophilia CBS 897.97 [Pedrini 2006]
- tauro-beta-muricholic acid + H2O -> taurine + beta-muricholic acid (i.e. TbetaMCA, synthetic fluorogenic substrate of BSH); Bacteroides thetaiotaomicron, Bacteroides thetaiotaomicron VPI-5482 [Yao 2018]
- tauro-conjugated bile acid + H2O -> ?; Methanobrevibacter smithii [Jones 2008]
- taurochenodeoxycholate + H2O -> chenodeoxycholate + taurin; Enterococcus faecalis, Enterococcus faecium, Clostridium perfringens, Ligilactobacillus salivarius, Ligilactobacillus aviarius, Streptococcus alactolyticus [Knarreborg 2002]
- taurochenodeoxycholate + H2O -> taurine + chenodeoxycholate; Bifidobacterium longum, Bifidobacterium bifidum, Bifidobacterium longum subsp. infantis, Bos taurus [Kumar 2006, Kim 2004, Pedrini 2006]
- taurochenodeoxycholic acid + H2O -> 3alpha,7alpha-dihydroxy-5beta-cholanate + taurine; Clostridium perfringens, Bacteroides fragilis, Lactobacillus sp., Lactobacillus sp. 100-100, Lactobacillus acidophilus [Nair 1967, Stellwag 1976, Batta 1984, Lundeen 1990, Oh 2008, Patel 2010]
- taurochenodeoxycholic acid + H2O -> chenodeoxycholate + taurine; Brevibacillus sp., Lactiplantibacillus plantarum WCFS1, Ligilactobacillus salivarius, Ligilactobacillus salivarius LMG14476, Bifidobacterium pseudocatenulatum, Bifidobacterium longum, Bifidobacterium pseudocatenulatum DSM 20224, Bifidobacterium pseudocatenulatum DSM 20439, Bifidobacterium longum NRRL B-41407 [Sridevi 2009a, Lambert 2008a, Sridevi 2009b, Bi 2013, Jarocki 2014]
- taurocholate + H2O -> taurine + cholate; Bifidobacterium longum, Bifidobacterium bifidum, Bifidobacterium longum subsp. infantis, Bifidobacterium longum subsp. infantis KL412, Bos taurus [Kumar 2006, Kim 2004, Pedrini 2006]
- taurocholate + H2O -> taurine + cholate (deconjugation); Lacticaseibacillus casei [Zhang 2009]
- taurocholic acid + H2O -> 3alpha,7alpha,12alpha-trihydroxy-5beta-cholanate + taurine; Clostridium perfringens, Bacteroides fragilis, Lactobacillus sp., Lactobacillus sp. 100-100, Lactobacillus acidophilus, Brevibacillus sp., Lactiplantibacillus plantarum WCFS1 [Nair 1967, Stellwag 1976, Batta 1984, Lundeen 1990, Corzo 1999, Sridevi 2009a, Lambert 2008a, Sridevi 2009b]
- taurocholic acid + H2O -> 3alpha,7alpha,12alpha-trihydroxy-5beta-cholanate + taurine (hydrolyzing activity against tauroconjugated bile salts, but not glycoconjugated bile salts); Lactobacillus acidophilus [Oh 2008]
- taurocholic acid + H2O -> cholate + taurine; Ligilactobacillus salivarius, Bifidobacterium pseudocatenulatum, Bifidobacterium longum [Bi 2013, Jarocki 2014]
- taurocholic acid + H2O -> cholate + taurine (low activity); Lactobacillus gasseri [Ba 2018]
- taurocholic acid + H2O -> cholate + taurine (preferred substrate); Lactobacillus johnsonii [Allain 2018a]
- taurodeoxycholate + H2O -> taurine + deoxycholate; Bifidobacterium longum, Bifidobacterium bifidum, Bifidobacterium longum subsp. infantis, Bifidobacterium longum subsp. infantis KL412, Bos taurus [Kumar 2006, Kim 2004, Pedrini 2006]
- taurodeoxycholic acid + H2O -> 3alpha,12alpha-dihydroxy-5beta-cholanate + taurine; Clostridium perfringens, Bacteroides fragilis, Lactobacillus sp., Lactobacillus sp. 100-100, Lactobacillus acidophilus, Brevibacillus sp., Lactiplantibacillus plantarum WCFS1, Bifidobacterium bifidum, Limosilactobacillus reuteri, Bifidobacterium longum, Lentilactobacillus buchneri [Nair 1967, Stellwag 1976, Lundeen 1990, Oh 2008, Sridevi 2009a, Lambert 2008a, Martoni 2008, Sridevi 2009b, Patel 2010]
- taurodeoxycholic acid + H2O -> deoxycholate + taurine; Ligilactobacillus salivarius, Ligilactobacillus salivarius LMG14476, Bifidobacterium longum, Bifidobacterium bifidum, Bifidobacterium breve, Bifidobacterium pseudocatenulatum, Bifidobacterium pseudolongum, Bifidobacterium adolescentis, Bifidobacterium animalis, Bifidobacterium pseudocatenulatum DSM 20224, Bifidobacterium bifidum DSM 20456, Bifidobacterium animalis NRRL B-41406, Bifidobacterium animalis NRRL B-41405, Bifidobacterium pseudocatenulatum DSM 20439, Bifidobacterium longum NRRL B-41409, Bifidobacterium longum NRRL B-41407, Bifidobacterium longum ATCC 15697, Bifidobacterium breve DSM 20091, Bifidobacterium breve NRRL B-41408, Bifidobacterium pseudolongum DSM 20095, Bifidobacterium adolescentis DSM 20087 [Bi 2013, Jarocki 2014, Smith 2014]
- taurodeoxycholic acid + H2O -> deoxycholate + taurine (very low activity); Lactobacillus gasseri [Ba 2018]
- taurodeoxycholic acid + H2O -> taurine + deoxycholate; Bifidobacterium longum subsp. infantis [Martoni 2008]
- taurohyodeoxycholic acid + H2O -> ?; Lactobacillus acidophilus [Oh 2008]
- tauroursodeoxycholic acid + H2O -> ?; Lactobacillus acidophilus [Oh 2008]
- the recombinant enzyme hydrolyzes six major human bile salts with a slight preference towards glycine-conjugated bile salts, the enzyme shows a broad range of substrate specificity, overview. The enzyme also slightly prefers to hydrolyze conjugated cholates over conjugated deoxycholates and chenodeoxycholates; products: (not stated); Limosilactobacillus fermentum, Limosilactobacillus fermentum NCDO394 [Kumar 2013]

Metals and ions:
- poor activating effect at 30 mM; Bifidobacterium pseudocatenulatum, Bifidobacterium longum [Jarocki 2014]
- Ca2+ (activates 20% at 30 mM); Bifidobacterium pseudocatenulatum, Bifidobacterium longum [Jarocki 2014]
- Ca2+ (slightly activating); Enterococcus faecalis [Chand 2016]
- Co2+ (slightly activating); Enterococcus faecalis [Chand 2016]
- Mg2+ (slightly activating); Enterococcus faecalis [Chand 2016]
- Mn2+ (slightly activating); Enterococcus faecalis [Chand 2016]
- Na+ (activates 10% at 50 mM); Bifidobacterium pseudocatenulatum, Bifidobacterium longum [Jarocki 2014]
- Ni2+ (slightly activating); Enterococcus faecalis [Chand 2016]

Activators (+):
- no effect on enzyme activity by EDTA; Enterococcus faecalis [Chand 2016]
- acetone (slight activation); Lactobacillus gasseri [Rani 2017]
- butanol; Lactobacillus gasseri [Rani 2017]
- DTT; Lactiplantibacillus plantarum, Ligilactobacillus salivarius [Dong 2013, Bi 2013]
- DTT (slight activation at 10 mM); Lactobacillus gasseri [Rani 2017]
- EDTA; Lactiplantibacillus plantarum [Dong 2013]
- FeSO4 (114.7% residual activity); Brevibacillus sp. [Sridevi 2009b]
- Isopropanol; Lactobacillus gasseri [Rani 2017]
- MgCl2 (107.6% activity at 30 mM); Bifidobacterium animalis subsp. lactis [Jarocki 2011]
- MgSO4 (112.6% activity at 30 mM); Bifidobacterium animalis subsp. lactis [Jarocki 2011]
- penicilin V (Pen V, is expected to cause competitive inhibition of BSH activity, but EfBSH shows enhanced activity towards glycodeoxycholic acid in the presence of Pen V, and no inhibition is observed, contrary to the expected results); Enterococcus faecalis [Chand 2016]
- Triton X-100; Lactobacillus gasseri [Rani 2017]
- Triton X-100 (slightly activating); Enterococcus faecium, Enterococcus faecalis [Chand 2016]
- Tween 80; Lactobacillus gasseri [Rani 2017]

Inhibitors (-):
- BSH is vigorously inhibited by thiol enzyme inhibitors; Bifidobacterium longum [Patel 2010]
- chloroform, 2-mercaptoethanol and EDTA show poor effects on the enzyme activity. Proteinase K almost completely abolishes the enzyme activity, strong inhibition by pepsin. The enzyme is not affected by alpha-amylase and catalase, and only slightly by lysozyme; Lactobacillus gasseri [Rani 2017]
- identification of bile salt hydrolase inhibitors using an efficient high-throughput screening system, method optimization, overview; no inhibition by folic acid at 1.5 mM and bacitracin at 5 mM; Ligilactobacillus salivarius [Smith 2014]
- no effect on enzyme activity by EDTA. Penicilin V (Pen V) is expected to cause competitive inhibition of BSH activity, but EfBSH shows enhanced activity towards glycodeoxycholic acid in the presence of Pen V, and no inhibition is observed, contrary to the expected results; Enterococcus faecalis [Chand 2016]
- no inhibition by citric acid; Ligilactobacillus salivarius [Wang 2012]
- the broad substrate specificity nature of Lactobacillus salivarius enzyme may make it an ideal candidate for screening desired BSH inhibitors targeting various BSH enzymes; Ligilactobacillus salivarius [Lin 2014]
- 3,7,12-triketo-5beta-cholan-24-oylglycine; Clostridium perfringens [Nair 1967]
- 3,7,12-Triketo-5beta-cholanoic acid; Clostridium perfringens [Nair 1967]
- 4-amino-phenylacetic acid (competitive inhibition); Bifidobacterium longum [Kumar 2006]
- 4-chloromercuriacetate (over 98% inhibition at 0.01 mM); Bifidobacterium longum, Bifidobacterium pseudocatenulatum [Jarocki 2014]
- 5,5'-dithiobis-2-nitrobenzoic acid (65% residual activity); Brevibacillus sp. [Sridevi 2009b]
- Ag+ (complete inhibition); Enterococcus faecalis [Chand 2016]
- AgNO3 (77.3% residual activity); Brevibacillus sp. [Sridevi 2009b]
- ampicillin (almost complete inhibition); Lactobacillus gasseri [Rani 2017]
- ascorbic acid (moderate inhibition); Lactobacillus gasseri [Rani 2017]
- BaCl2 (78.4% residual activity); Brevibacillus sp. [Sridevi 2009b]
- benzyl penicillin (mixed inhibition); Bifidobacterium longum [Kumar 2006]
- Ca2+ (91.2% residual activity at 30 mM); Bifidobacterium animalis subsp. lactis [Jarocki 2011]
- CaCl2 (22.4% inhibition at 5 mM); Ligilactobacillus salivarius [Wang 2012]
- CaCl2 (36% inhibition at 2 mM); Lactiplantibacillus plantarum [Dong 2013]
- CaCl2 (slight inhibition); Lactobacillus gasseri [Rani 2017]
- caffeic acid phenethyl ester; Ligilactobacillus salivarius [Lin 2014]
- caffeic acid phenethyl ester (71.8% inhibition of recombinant enzyme at 5 mM, 80% at 10 mM, 50% at 03125 mM); Lactobacillus acidophilus [Lin 2014]
- caffeic acid phenethyl ester (99.7% inhibition at 5 mM); Ligilactobacillus salivarius [Smith 2014]
- carnosic acid (96.8% inhibition at 5 mM); Ligilactobacillus salivarius [Smith 2014]
- cephradine; Ligilactobacillus salivarius [Smith 2014]
- cholate (uncompetitive inhibition of glycocholic acid hydrolysis); Stenotrophomonas maltophilia [Pedrini 2006]
- cholic acid (competitive inhibition); Bifidobacterium longum [Kumar 2006]
- cholic acid (competitive product inhibition); Clostridium perfringens [Nair 1967]
- chrysophanol (3.7% inhibition at 1.25 mM); Ligilactobacillus salivarius [Smith 2014]
- citraconic anhydride (33.3% residual activity); Brevibacillus sp. [Sridevi 2009b]
- Cloxacillin; Ligilactobacillus salivarius [Smith 2014]
- CoCl2 (90.9% residual activity); Brevibacillus sp. [Sridevi 2009b]
- CoCl2 (95.9% inhibition at 5 mM); Ligilactobacillus salivarius [Wang 2012]
- Cu2+ (0.3 mM, 45% inhibition); Clostridium perfringens [Nair 1967]
- Cu2+ (1.4% residual activity at 5 mM); Bifidobacterium animalis subsp. lactis [Jarocki 2011]
- Cu2+ (complete inhibition at 5 mM); Bifidobacterium longum, Bifidobacterium pseudocatenulatum [Jarocki 2014]
- Cu2+ (moderate inhibition); Enterococcus faecalis [Chand 2016]
- CuCl2; Ligilactobacillus salivarius [Lin 2014]
- CuCl2 (97.2% inhibition of recombinant enzyme at 5 mM); Lactobacillus acidophilus [Lin 2014]
- CuCl2 (98.1% inhibition at 5 mM); Ligilactobacillus salivarius [Wang 2012]
- CuCl2 (complete inhibition at 2 mM); Lactiplantibacillus plantarum [Dong 2013]
- CuCl2 (strong inhibition); Lactobacillus gasseri [Rani 2017]
- CuSO4; Ligilactobacillus salivarius [Lin 2014]
- CuSO4 (0% residual activity); Brevibacillus sp. [Sridevi 2009b]
- CuSO4 (91.7% inhibition at 5 mM); Ligilactobacillus salivarius [Wang 2012]
- CuSO4 (94.7% inhibition of recombinant enzyme at 5 mM); Lactobacillus acidophilus [Lin 2014]
- CuSO4 (strong inhibition); Lactobacillus gasseri [Rani 2017]
- demeclocycline; Ligilactobacillus salivarius [Lin 2014]
- demeclocycline (92.0% inhibition at 5 mM); Ligilactobacillus salivarius [Smith 2014]
- demeclocycline (99.6% inhibition of recombinant enzyme at 2.5 mM); Lactobacillus acidophilus [Lin 2014]
- deoxycholic acid (competitive inhibition); Bifidobacterium longum [Kumar 2006]
- doxycycline; Ligilactobacillus salivarius [Lin 2014]
- doxycycline (92.9% inhibition at 5 mM); Ligilactobacillus salivarius [Smith 2014]
- doxycycline (98.3% inhibition of recombinant enzyme at 2.5 mM); Lactobacillus acidophilus [Lin 2014]
- doxycycline hydrochloride (almost complete inhibition); Lactobacillus gasseri [Rani 2017]
- EDTA (75.7% residual activity at 30 mM); Bifidobacterium animalis subsp. lactis [Jarocki 2011]
- EDTA (80.69% residual activity); Brevibacillus sp. [Sridevi 2009b]
- epicatechin monogallate; Ligilactobacillus salivarius [Lin 2014]
- epicatechin monogallate (52.8% inhibition of recombinant enzyme at 5 mM); Lactobacillus acidophilus [Lin 2014]
- epicatechin monogallate (98.6% inhibition at 5 mM); Ligilactobacillus salivarius [Smith 2014]
- erythromycin (36.5% inhibition at 5 mM); Ligilactobacillus salivarius [Smith 2014]
- erythromycin (moderate inhibition); Lactobacillus gasseri [Rani 2017]
- ethanol (slight inhibition); Lactobacillus gasseri [Rani 2017]
- FeCl3 (42% inhibition at 2 mM, 95.6% at 10 mM); Lactiplantibacillus plantarum [Dong 2013]
- FeCl3 (73% inhibition at 5 mM); Ligilactobacillus salivarius [Wang 2012]
- FeSO4 (96.1% inhibition at 5 mM); Ligilactobacillus salivarius [Wang 2012]
- gossypetin; Ligilactobacillus salivarius [Lin 2014]
- gossypetin (96.1% inhibition of recombinant enzyme at 5 mM); Lactobacillus acidophilus [Lin 2014]
- gossypetin (97.3% inhibition at 5 mM); Ligilactobacillus salivarius [Smith 2014]
- Hg2+ (0.0001 mM, 67% inhibition); Clostridium perfringens [Nair 1967]
- Hg2+ (2.2% residual activity at 0.2 mM); Bifidobacterium animalis subsp. lactis [Jarocki 2011]
- Hg2+ (96% inhibition at 0.2 mM); Bifidobacterium pseudocatenulatum [Jarocki 2014]
- Hg2+ (98% inhibition at 0.2 mM); Bifidobacterium longum [Jarocki 2014]
- Hg2+ (complete inhibition); Enterococcus faecalis [Chand 2016]
- HgCl2 (43.2% residual activity); Brevibacillus sp. [Sridevi 2009b]
- iodoacetamide (44% inhibition at 30 mM); Bifidobacterium longum [Jarocki 2014]
- iodoacetamide (64.5% inhibition at 30 mM); Bifidobacterium pseudocatenulatum [Jarocki 2014]
- iodoacetamide (75.8% residual activity at 30 mM); Bifidobacterium animalis subsp. lactis [Jarocki 2011]
- iodoacetate; Clostridium perfringens [Nair 1967]
- iodoacetate (strong inhibition); Lactiplantibacillus plantarum [Patel 2010]
- KCl (25.9% inhibition at 5 mM); Ligilactobacillus salivarius [Wang 2012]
- KI (36.8% inhibition at 5 mM); Ligilactobacillus salivarius [Wang 2012]
- KIO3; Ligilactobacillus salivarius [Lin 2014]
- KIO3 (96.5% inhibition at 5 mM); Ligilactobacillus salivarius [Wang 2012]
- KIO3 (99.1% inhibition of recombinant enzyme at 5 mM); Lactobacillus acidophilus [Lin 2014]
- KIO3 (strong inhibition); Lactobacillus gasseri [Rani 2017]
- Lincomycin; Ligilactobacillus salivarius [Lin 2014]
- Lincomycin (26.8% inhibition of recombinant enzyme at 2.5 mM); Lactobacillus acidophilus [Lin 2014]
- Lincomycin (67.3% inhibition at 5 mM); Ligilactobacillus salivarius [Smith 2014]
- Lincomycin (slight inhibition); Lactobacillus gasseri [Rani 2017]
- menadione; Ligilactobacillus salivarius [Lin 2014]
- menadione (87.2% inhibition at 5 mM); Ligilactobacillus salivarius [Smith 2014]
- menadione (97.9% inhibition of recombinant enzyme at 5 mM); Lactobacillus acidophilus [Lin 2014]
- methacycline; Ligilactobacillus salivarius [Lin 2014]
- methacycline (90.2% inhibition at 5 mM); Ligilactobacillus salivarius [Smith 2014]
- methacycline (99.2% inhibition of recombinant enzyme at 2.5 mM); Lactobacillus acidophilus [Lin 2014]
- methanol (slight inhibition); Lactobacillus gasseri [Rani 2017]
- MgCl2; Lactobacillus gasseri [Rani 2017]
- MgCl2 (25.7% inhibition at 5 mM); Ligilactobacillus salivarius [Wang 2012]
- MgCl2 (48% inhibition at 2 mM); Lactiplantibacillus plantarum [Dong 2013]
- MgSO4; Lactobacillus gasseri [Rani 2017]
- MgSO4 (31.3% inhibition at 5 mM); Ligilactobacillus salivarius [Wang 2012]
- MgSO4 (87.5% residual activity); Brevibacillus sp. [Sridevi 2009b]
- MnCl2; Lactobacillus gasseri [Rani 2017]
- MnCl2 (68.1% inhibition at 5 mM); Ligilactobacillus salivarius [Wang 2012]
- MnCl2 (75% inhibition at 0.1 mM, 97% at 10 mM); Lactiplantibacillus plantarum [Dong 2013]
- MnSO4; Lactobacillus gasseri [Rani 2017]
- MnSO4 (83.1% inhibition at 5 mM); Ligilactobacillus salivarius [Wang 2012]
- MnSO4 (95.5% residual activity); Brevibacillus sp. [Sridevi 2009b]
- N-bromosuccinimide (63.6% residual activity); Brevibacillus sp. [Sridevi 2009b]
- N-ethylmaleimide (52% inhibition at 5 mM); Bifidobacterium pseudocatenulatum [Jarocki 2014]
- N-ethylmaleimide (69% inhibition at 5 mM); Bifidobacterium longum [Jarocki 2014]
- Na2SeO3 (93.1% inhibition at 5 mM); Ligilactobacillus salivarius [Wang 2012]
- Na2SO4 (27.7% inhibition at 5 mM); Ligilactobacillus salivarius [Wang 2012]
- NaCl (27.7% inhibition at 5 mM); Ligilactobacillus salivarius [Wang 2012]
- NaHCO3 (20.6% inhibition at 5 mM); Ligilactobacillus salivarius [Wang 2012]
- NaHIO3 (strong inhibition); Lactobacillus gasseri [Rani 2017]
- NaI (31.8% inhibition at 5 mM); Ligilactobacillus salivarius [Wang 2012]
- NaIO3 (86.4% inhibition at 5 mM); Ligilactobacillus salivarius [Wang 2012]
- NaIO4; Ligilactobacillus salivarius [Lin 2014]
- NaIO4 (96.4% inhibition at 5 mM); Ligilactobacillus salivarius [Wang 2012]
- NaIO4 (99.0% inhibition of recombinant enzyme at 5 mM); Lactobacillus acidophilus [Lin 2014]
- neomycin (strong inhibition); Lactobacillus gasseri [Rani 2017]
- NiSO4 (92.0% residual activity); Brevibacillus sp. [Sridevi 2009b]
- oxytetracycline; Ligilactobacillus salivarius [Lin 2014]
- oxytetracycline (97.4% inhibition at 5 mM); Ligilactobacillus salivarius [Smith 2014]
- oxytetracycline (99.6% inhibition of recombinant enzyme at 2.5 mM); Lactobacillus acidophilus [Lin 2014]
- oxytetracycline (almost complete inhibition); Lactobacillus gasseri [Rani 2017]
- PCMB; Clostridium perfringens [Nair 1967]
- Penicillin V (Pen V, modulating effect of the non-substrate ligand Pen V on the hydrolysing ability of EfBSH towards bile acid such as glycodeoxycholic acid, competitive inhibition of BSH activity by Pen V); Enterococcus faecium [Chand 2016]
- Penicillin V (almost complete inhibition); Lactobacillus gasseri [Rani 2017]
- periodic acid (0.6% residual activity at 3 mM); Bifidobacterium animalis subsp. lactis [Jarocki 2011]
- periodic acid (complete inhibition at 3 mM); Bifidobacterium longum, Bifidobacterium pseudocatenulatum [Jarocki 2014]
- periodic acid (strong inhibition); Lactiplantibacillus plantarum [Patel 2010]
- phenoxy penicillin (mixed inhibition); Bifidobacterium longum [Kumar 2006]
- phenoxyacetic acid (competitive inhibition); Bifidobacterium longum [Kumar 2006]
- phenylacetic acid (competitive inhibition); Bifidobacterium longum [Kumar 2006]
- Phenylglyoxal (57.4% residual activity); Brevibacillus sp. [Sridevi 2009b]
- phenylmethylsulfonyl fluoride (90.9% residual activity at 0.5 mM); Bifidobacterium animalis subsp. lactis [Jarocki 2011]
- PMSF (28% inhibition at 2 mM, 67% at 10 mM); Lactiplantibacillus plantarum [Dong 2013]
- purpurogallin; Ligilactobacillus salivarius [Lin 2014]
- purpurogallin (36.1% inhibition of recombinant enzyme at 5 mM); Lactobacillus acidophilus [Lin 2014]
- purpurogallin (83.0% inhibition at 5 mM); Ligilactobacillus salivarius [Smith 2014]
- riboflavin (96.5% inhibition of recombinant enzyme at 0.5 mM, 50% at 0.016 mM); Lactobacillus acidophilus [Lin 2014]
- riboflavin (99.3% inhibition at 1 mM); Ligilactobacillus salivarius [Smith 2014]
- riboflavin (almost complete inhibition); Lactobacillus gasseri [Rani 2017]
- riboflavin c; Ligilactobacillus salivarius [Lin 2014]
- roxarsone; Ligilactobacillus salivarius [Lin 2014]
- roxarsone (48.6% inhibition of recombinant enzyme at 2.5 mM); Lactobacillus acidophilus [Lin 2014]
- roxarsone (98.4% inhibition at 5 mM); Ligilactobacillus salivarius [Smith 2014]
- SDS (almost complete inhibition); Lactobacillus gasseri [Rani 2017]
- Sodium periodate (about 99% inhibition at 0.1-2 mM, complete inhibition at 10 mM); Lactiplantibacillus plantarum [Dong 2013]
- streptomycin; Ligilactobacillus salivarius [Smith 2014]
- sulfamethazine (48.7% inhibition at 5 mM); Ligilactobacillus salivarius [Smith 2014]
- taurine (uncompetitive inhibition of glycocholic acid hydrolysis); Stenotrophomonas maltophilia [Pedrini 2006]
- taurocholic acid (competitive inhibition of glycocholic acid hydrolysis); Stenotrophomonas maltophilia [Pedrini 2006]
- theaflavanin (18.1% inhibition at 5 mM); Ligilactobacillus salivarius [Smith 2014]
- Trinitrobenzenesulfonic acid (30.9% residual activity); Brevibacillus sp. [Sridevi 2009b]
- tylosin (23.8% inhibition at 5 mM); Ligilactobacillus salivarius [Smith 2014]
- vitamin C (21.8% inhibition at 5 mM); Ligilactobacillus salivarius [Wang 2012]
- Woodward's reagent K (53.6% residual activity); Brevibacillus sp. [Sridevi 2009b]
- Zn2+ (5 mM, 69% inhibition); Clostridium perfringens [Nair 1967]
- ZnCl2; Ligilactobacillus salivarius, Lactobacillus gasseri [Lin 2014, Rani 2017]
- ZnCl2 (38.4% inhibition of recombinant enzyme at 5 mM); Lactobacillus acidophilus [Lin 2014]
- ZnCl2 (68.3% inhibition at 5 mM); Ligilactobacillus salivarius [Wang 2012]
- ZnSO4; Ligilactobacillus salivarius, Lactobacillus gasseri [Lin 2014, Rani 2017]
- ZnSO4 (27.4% inhibition of recombinant enzyme at 5 mM); Lactobacillus acidophilus [Lin 2014]
- ZnSO4 (53% inhibition at 0.1 mM, 89% at 2 mM, 98% at 10 mM); Lactiplantibacillus plantarum [Dong 2013]
- ZnSO4 (76.1% residual activity); Brevibacillus sp. [Sridevi 2009b]
- ZnSO4 (89.5% inhibition at 5 mM); Ligilactobacillus salivarius [Wang 2012]

Ki:
- inhibition kinetics; Bifidobacterium longum [Kumar 2006]
- 0.32 mM for cholic acid (pH 6.5, 40°C, recombinant wild-type enzyme); Bifidobacterium longum [Kumar 2006]
- 0.46 mM for deoxycholic acid (pH 6.5, 40°C, recombinant wild-type enzyme); Bifidobacterium longum [Kumar 2006]
- 0.82 mM for phenoxyacetic acid (pH 6.5, 40°C, recombinant wild-type enzyme); Bifidobacterium longum [Kumar 2006]
- 0.86 mM for 4-amino-phenylacetic acid (pH 6.5, 40°C, recombinant wild-type enzyme); Bifidobacterium longum [Kumar 2006]
- 0.94 mM for phenylacetic acid (pH 6.5, 40°C, recombinant wild-type enzyme); Bifidobacterium longum [Kumar 2006]
- 1.2 mM for phenoxy penicillin (pH 6.5, 40°C, recombinant wild-type enzyme); Bifidobacterium longum [Kumar 2006]
- 2 mM for benzyl penicillin (pH 6.5, 40°C, recombinant wild-type enzyme); Bifidobacterium longum [Kumar 2006]
- 2.5 mM for taurine (pH 8.0, 50°C); Stenotrophomonas maltophilia [Pedrini 2006]
- 2.5 mM for taurocholic acid (pH 8.0, 50°C); Stenotrophomonas maltophilia [Pedrini 2006]
- 4.7 mM for cholate (pH 8.0, 50°C); Stenotrophomonas maltophilia [Pedrini 2006]

KM:
- Michaelis-Menten kinetics; Bifidobacterium longum, Lactiplantibacillus plantarum [Kumar 2006, Brandvold 2019]
- isozymes BSH1 and BSH2 are allosteric enzymes, and show positive cooperativity, catalytic efficiency and substrate preference, but with differences, overview. Michaelis-Menten kinetics in the presence of dithiothreitol, but not in its absence. Steady-state kinetics, overview; Ligilactobacillus salivarius [Bi 2013]
- the enzyme demonstrates unique enzyme kinetics of non-linear regression, thereby displaying positive cooperativity; Enterococcus faecium [Chand 2016]
- the enzyme demonstrates unique enzyme kinetics of non-linear regression, thereby displaying positive cooperativity, steady-state kinetics; Enterococcus faecalis [Chand 2016]
- 0.00308 mM for glycodeoxycholic acid (apparent value, calculated from a Lineweaver-Burk plot); Brevibacillus sp. [Sridevi 2009b]
- 0.00308 mM for glycodeoxycholic acid (pH not specified in the publication, temperature not specified in the publication); Brevibacillus sp. [Patel 2010]
- 0.018 mM for glycodeoxycholate (pH 6.5, 40°C, recombinant wild-type enzyme); Bifidobacterium longum [Kumar 2006]
- 0.022 mM for glycocholate (pH 6.5, 40°C, recombinant wild-type enzyme); Bifidobacterium longum [Kumar 2006]
- 0.024 mM for glycocholate (pH 6.5, 40°C, recombinant mutant T2A); Bifidobacterium longum [Kumar 2006]
- 0.028 mM for glycochenodeoxycholate (pH 6.5, 40°C, recombinant wild-type enzyme); Bifidobacterium longum [Kumar 2006]
- 0.03 mM for taurocholate (pH 6.5, 40°C, recombinant mutant T2A); Bifidobacterium longum [Kumar 2006]
- 0.032 mM for taurocholate (pH 6.5, 40°C, recombinant wild-type enzyme); Bifidobacterium longum [Kumar 2006]
- 0.042 mM for taurochenodeoxycholate (pH 6.5, 40°C, recombinant wild-type enzyme); Bifidobacterium longum [Kumar 2006]
- 0.049 mM for taurodeoxycholate (pH 6.5, 40°C, recombinant wild-type enzyme); Bifidobacterium longum [Kumar 2006]
- 0.17 mM for taurodeoxycholic acid; Bacteroides fragilis [Stellwag 1976]
- 0.2 mM for glycodeoxycholic acid; Bacteroides fragilis [Stellwag 1976]
- 0.26 mM for glycochenodeoxycholic acid; Bacteroides fragilis [Stellwag 1976]
- 0.29 mM for taurochenodeoxycholic acid; Bacteroides fragilis [Stellwag 1976]
- 0.35 mM for glycocholic acid; Bacteroides fragilis [Stellwag 1976]
- 0.45 mM for taurocholic acid; Bacteroides fragilis [Stellwag 1976]
- 0.5 mM for glycocholic acid (pH 5.8-6.3, temperature not specified in the publication); Lactiplantibacillus plantarum [Patel 2010]
- 0.76 mM for taurocholic acid (hydrolase A); Lactobacillus sp. [Lundeen 1990]
- 0.91 mM for glycochenodeoxycholic acid (pH 6.5, 37°C, recombinant isozyme BSH1, in presence of DTT); Ligilactobacillus salivarius [Bi 2013]
- 0.95 mM for taurocholic acid (hydrolase B); Lactobacillus sp. [Lundeen 1990]
- 1.15 mM for glycodeoxycholic acid (pH 5.4, 37°C, recombinant enzyme); Ligilactobacillus salivarius [Wang 2012]
- 1.2 mM for glycodeoxycholic acid; Clostridium perfringens [Nair 1967]
- 1.71 mM for glycocholic acid (pH 5.4, 37°C, recombinant enzyme); Ligilactobacillus salivarius [Wang 2012]
- 11.07 mM for glycocholic acid (about, pH 5.0, 50°C, recombinant enzyme); Enterococcus faecalis [Chand 2016]
- 11.88 mM for glycodeoxycholic acid (pH 6.5, 37°C, recombinant isozyme BSH2); Ligilactobacillus salivarius [Bi 2013]
- 13.16 mM for taurocholic acid (about, pH 5.0, 50°C, recombinant enzyme); Enterococcus faecalis [Chand 2016]
- 13.57 mM for taurocholic acid (pH 6.5, 37°C, recombinant isozyme BSH1); Ligilactobacillus salivarius [Bi 2013]
- 14 mM for glycochenodeoxycholic acid; Clostridium perfringens [Nair 1967]
- 14.12 mM for glycodeoxycholic acid (pH 6.5, 37°C, recombinant isozyme BSH1); Ligilactobacillus salivarius [Bi 2013]
- 14.83 mM for taurochenodeoxycholic acid (pH 6.5, 37°C, recombinant isozyme BSH2); Ligilactobacillus salivarius [Bi 2013]
- 15.02 mM for glycochenodeoxycholic acid (pH 6.5, 37°C, recombinant isozyme BSH1); Ligilactobacillus salivarius [Bi 2013]
- 15.04 mM for glycochenodeoxycholic acid (pH 6.5, 37°C, recombinant isozyme BSH2); Ligilactobacillus salivarius [Bi 2013]
- 15.05 mM for glycocholic acid (pH 6.5, 37°C, recombinant isozyme BSH2); Ligilactobacillus salivarius [Bi 2013]
- 15.48 mM for glycocholic acid (pH 6.5, 37°C, recombinant isozyme BSH1); Ligilactobacillus salivarius [Bi 2013]
- 15.77 mM for taurodeoxycholic acid (pH 6.5, 37°C, recombinant isozyme BSH1); Ligilactobacillus salivarius [Bi 2013]
- 15.92 mM for taurocholic acid (pH 6.5, 37°C, recombinant isozyme BSH2); Ligilactobacillus salivarius [Bi 2013]
- 16.97 mM for glycochenodeoxycholic acid (about, pH 5.0, 50°C, recombinant enzyme); Enterococcus faecalis [Chand 2016]
- 17.16 mM for taurochenodeoxycholic acid (pH 6.5, 37°C, recombinant isozyme BSH1); Ligilactobacillus salivarius [Bi 2013]
- 18.12 mM for taurodeoxycholic acid (pH 6.5, 37°C, recombinant isozyme BSH2); Ligilactobacillus salivarius [Bi 2013]
- 2.07 mM for glycodeoxycholic acid (pH 6.0, 37°C, recombinant enzyme); Lactiplantibacillus plantarum [Dong 2013]
- 2.17 mM for glycochenodeoxycholic acid (pH 6.5, 37°C, recombinant isozyme BSH2, in presence of DTT); Ligilactobacillus salivarius [Bi 2013]
- 2.48 mM for glycochenodeoxycholic acid (pH 5.4, 37°C, recombinant enzyme); Ligilactobacillus salivarius [Wang 2012]
- 2.5-3 mM for taurochenodeoxycholic acid (pH 5.4, 37°C, recombinant enzyme); Ligilactobacillus salivarius [Wang 2012]
- 3 mM for taurochenodeoxycholic acid; Clostridium perfringens [Nair 1967]
- 3.19 mM for taurodeoxycholic acid (pH 5.4, 37°C, recombinant enzyme); Ligilactobacillus salivarius [Wang 2012]
- 3.21 mM for taurocholic acid (pH 5.4, 37°C, recombinant enzyme); Ligilactobacillus salivarius [Wang 2012]
- 3.5 mM for taurodeoxycholic acid; Clostridium perfringens [Nair 1967]
- 3.6 mM for glycocholic acid; Clostridium perfringens [Nair 1967]
- 37 mM for taurocholic acid; Clostridium perfringens [Nair 1967]
- 4.49 mM for taurochenodeoxycholic acid (about, pH 5.0, 50°C, recombinant enzyme); Enterococcus faecalis [Chand 2016]
- 8 mM for glycocholic acid; Clostridium perfringens [Nair 1967]
- 9.28 mM for taurodeoxycholic acid (about, pH 5.0, 50°C, recombinant enzyme); Enterococcus faecalis [Chand 2016]
- 9.94 mM for glycodeoxycholic acid (about, pH 5.0, 50°C, recombinant enzyme); Enterococcus faecalis [Chand 2016]

References:
[Nair 1967] Nair, P.P.; Gordon, M.; Reback, J. The enzymatic cleavage of the carbon-nitrogen bond in 3alpha,7alpha,12alpha-trihydroxy-5beta-cholan-24-oylglycine (1967), J. Biol. Chem., 242, 7-11.
[Stellwag 1976] Stellwag, E.J.; Hylemon, P.B. Purification and characterization of bile salt hydrolase from Bacteroides fragilis subsp. fragilis (1976), Biochim. Biophys. Acta, 452, 165-176.
[Batta 1984] Batta, A.K.; Salen, G.; Shefer, S. Substrate specificity of cholylglycine hydrolase for the hydrolysis of bile acid conjugates (1984), J. Biol. Chem., 259, 15035-15039.
[Lundeen 1990] Lundeen, S.G.; Savage, D.S. Characterization and purification of bile salt hydrolase from Lactobacillus sp. strain 100-100 (1990), J. Bacteriol., 172, 4171-4177.
[Corzo 1999] Corzo, G.; Gilliland, S.E. Bile salt hydrolase activity of three strains of Lactobacillus acidophilus (1999), J. Dairy Sci., 82, 472-480.
[Knarreborg 2002] Knarreborg, A.; Engberg, R.M.; Jensen, S.K.; Jensen, B.B. Quantitative determination of bile salt hydrolase activity in bacteria isolated from the small intestine of chickens (2002), Appl. Environ. Microbiol., 68, 6425-6428.
[Kumar 2006] Kumar, R.S.; Brannigan, J.A.; Prabhune, A.A.; Pundle, A.V.; Dodson, G.G.; Dodson, E.J.; Suresh, C.G. Structural and functional analysis of a conjugated bile salt hydrolase from Bifidobacterium longum reveals an evolutionary relationship with penicillin V acylase (2006), J. Biol. Chem., 281, 32516-32525.
[Kim 2004] Kim, G.B.; Yi, S.H.; Lee, B.H. Purification and characterization of three different types of bile salt hydrolases from Bifidobacterium strains (2004), J. Dairy Sci., 87, 258-266.
[Pedrini 2006] Pedrini, P.; Andreotti, E.; Guerrini, A.; Dean, M.; Fantin, G.; Giovannini, P.P. Xanthomonas maltophilia CBS 897.97 as a source of new 7beta- and 7alpha-hydroxysteroid dehydrogenases and cholylglycine hydrolase: improved biotransformations of bile acids (2006), Steroids, 71, 189-198.
[Oh 2008] Oh, H.K.; Lee, J.Y.; Lim, S.J.; Kim, M.J.; Kim, G.B.; Kim, J.H.; Hong, S.K.; Kang, D.K. Molecular cloning and characterization of a bile salt hydrolase from Lactobacillus acidophilus PF01 (2008), J. Microbiol. Biotechnol., 18, 449-456.
[Sridevi 2009a] Sridevi, N.; Prabhune, A.A. Brevibacillus sp: A novel thermophilic source for the production of bile salt hydrolase (2009), Appl. Biochem. Biotechnol., 157, 254-262.
[Lambert 2008a] Lambert, J.M.; Bongers, R.S.; de Vos, W.M.; Kleerebezem, M. Functional analysis of four bile salt hydrolase and penicillin acylase family members in Lactobacillus plantarum WCFS1 (2008), Appl. Environ. Microbiol., 74, 4719-4726.
[Martoni 2008] Martoni, C.; Bhathena, J.; Urbanska, A.M.; Prakash, S. Microencapsulated bile salt hydrolase producing Lactobacillus reuteri for oral targeted delivery in the gastrointestinal tract (2008), Appl. Microbiol. Biotechnol., 81, 225-233.
[Sridevi 2009b] Sridevi, N.; Srivastava, S.; Khan, B.M.; Prabhune, A.A. Characterization of the smallest dimeric bile salt hydrolase from a thermophile Brevibacillus sp (2009), Extremophiles, 13, 363-370.
[Jones 2008] Jones, B.V.; Begley, M.; Hill, C.; Gahan, C.G.; Marchesi, J.R. Functional and comparative metagenomic analysis of bile salt hydrolase activity in the human gut microbiome (2008), Proc. Natl. Acad. Sci. USA, 105, 13580-13585.
[Zhang 2009] Zhang, W.; Wu, R.; Sun, Z.; Sun, T.; Meng, H.; Zhang, H. Molecular cloning and characterization of bile salt hydrolase in Lactobacillus casei Zhang (2009), Ann. Microbiol., 59, 721-726.
[Patel 2010] Patel, A.K.; Singhania, R.R.; Pandey, A.; Chincholkar, S.B. Probiotic bile salt hydrolase: current developments and perspectives (2010), Appl. Biochem. Biotechnol., 162, 166-180.
[Jarocki 2011] Jarocki, P. Molecular characterization of bile salt hydrolase from Bifidobacterium animalis subsp. lactis Bi30 (2011), J. Microbiol. Biotechnol., 21, 838-845.
[Wang 2012] Wang, Z.; Zeng, X.; Mo, Y.; Smith, K.; Guo, Y.; Lin, J. Identification and characterization of a bile salt hydrolase from Lactobacillus salivarius for development of novel alternatives to antibiotic growth promoters (2012), Appl. Environ. Microbiol., 78, 8795-8802.
[Dong 2013] Dong, Z.; Zhang, J.; Lee, B.; Li, H.; Du, G.; Chen, J. Secretory expression and characterization of a bile salt hydrolase from Lactobacillus plantarum in Escherichia coli (2013), J. Mol. Catal. B, 93, 57-64.
[Bi 2013] Bi, J.; Fang, F.; Lu, S.; Du, G.; Chen, J. New insight into the catalytic properties of bile salt hydrolase (2013), J. Mol. Catal. B, 96, 46-51.
[Kumar 2013] Kumar, R.; Rajkumar, H.; Kumar, M.; Varikuti, S.R.; Athimamula, R.; Shujauddin, M.; Ramagoni, R.; Kondapalli, N. Molecular cloning, characterization and heterologous expression of bile salt hydrolase (Bsh) from Lactobacillus fermentum NCDO394 (2013), Mol. Biol. Rep., 40, 5057-5066.
[Lin 2014] Lin, J.; Negga, R.; Zeng, X.; Smith, K. Effect of bile salt hydrolase inhibitors on a bile salt hydrolase from Lactobacillus acidophilus (2014), Pathogens, 3, 947-956.
[Jarocki 2014] Jarocki, P.; Podlesny, M.; Glibowski, P.; Targonski, Z. A new insight into the physiological role of bile salt hydrolase among intestinal bacteria from the genus Bifidobacterium (2014), PLoS ONE, 9, e114379.
[Smith 2014] Smith, K.; Zeng, X.; Lin, J. Discovery of bile salt hydrolase inhibitors using an efficient high-throughput screening system (2014), PLoS ONE, 9, e85344.
[Yao 2018] Yao, L.; Seaton, S.C.; Ndousse-Fetter, S.; Adhikari, A.A.; DiBenedetto, N.; Mina, A.I.; Banks, A.S.; Bry, L.; Devlin, A.S. A selective gut bacterial bile salt hydrolase alters host metabolism (2018), eLife, 7, e37182 .
[Oeztuerk 2018] Oeztuerk, M.; Aydin, Y.; Kilicsaymaz, Z.; Oenal, C.; Ba, N. Molecular cloning, characterization, and comparison of four bile salt hydrolase-related enzymes from Lactobacillus plantarum GD2 of human origin (2018), Food Biotechnol., 32, 191-205 .
[Ba 2018] Ba, N.; Oeztuerk, M. Molecular cloning and characterization of bile salt hydrolase from Lactobacillus gasseri ATCC 33323 strain (2018), Food Biotechnol., 32, 95-111 .
[Rani 2017] Rani, R.P.; Anandharaj, M.; Ravindran, A.D. Characterization of bile salt hydrolase from Lactobacillus gasseri FR4 and demonstration of its substrate specificity and inhibitory mechanism using molecular docking analysis (2017), Front. Microbiol., 8, 1004 .
[Allain 2018a] Allain, T.; Chaouch, S.; Thomas, M.; Vallee, I.; Buret, A.; Langella, P.; Grellier, P.; Polack, B.; Bermudez-Humaran, L.; Florent, I. Bile-salt-hydrolases from the probiotic strain Lactobacillus johnsonii La1 mediate anti-giardial activity in vitro and in vivo (2018), Front. Microbiol., 8, 2707 .
[Chand 2016] Chand, D.; Ramasamy, S.; Suresh, C. A highly active bile salt hydrolase from Enterococcus faecalis shows positive cooperative kinetics (2016), Process Biochem., 51, 263-269 .
[Brandvold 2019] Brandvold, K.R.; Weaver, J.M.; Whidbey, C.; Wright, A.T. A continuous fluorescence assay for simple quantification of bile salt hydrolase activity in the gut microbiome (2019), Sci. Rep., 9, 1359 .